3alpha,7alpha-Dihydroxy-12-oxo-5beta-cholanate
KEGG compound C01292

Properties
  Formula: C24H38O5
  Exact mass: 406.2719
  Mol weight: 406.55

Reactions
  Cholic acid + NADP+ <=> 3alpha,7alpha-Dihydroxy-12-oxo-5beta-cholanate + NADPH + H+ (R02793, EC 1.1.1.176)
  3alpha,7alpha,12beta-Trihydroxy-5beta-cholanate + NADP+ <=> 3alpha,7alpha-Dihydroxy-12-oxo-5beta-cholanate + NADPH + H+ (R03495, EC 1.1.1.238)

Classification
  Lipids > ST  Sterol lipids > ST04 Bile acids and derivatives > ST0401 C24 bile acids, alcohols, and derivatives

Cross-references
  PubChem: 4511
  ChEBI: 16312 181916
  LIPIDMAPS: LMST04010176
  NIKKAJI: J216.097H
